One subsystem of Recon3D, a genome-scale metabolic model of Homo sapiens: 32 reactions and 31 genes.

- H2O + UDP-N-acetyl-D-glucosamine -> N-Acetyl-D-mannosamine + H+ + UDP in the endoplasmic reticulum. UDP-N-acetyl-D-glucosamine 2-epimerase Aminosugars metabolism EC:5.1.3.14 (EC 5.1.3.7, 3.2.1.183), encoded by GNE.
- GDP-4-dehydro-6-deoxy-D-mannose + H+ + NADH -> GDP-L-fucose + NAD+ in the cytosol. GDP-L-fucose:NADP+ 4-oxidoreductase (3,5-epimerizing) Fructose and mannose metabolism EC:1.1.1.271, encoded by GFUS.
- 2 Chtn c + H2O -> 3 Chitobiose in the extracellular space. EC:3.2.1.14, encoded by CHIT1 or CHIA.
- Chitobiose [extracellular space] -> Chitobiose [lysosome]. Transport reaction, no gene assigned.
- Chitobiose + H2O -> 2 N-Acetyl-D-glucosamine in the lysosome. Beta-N-acetylhexosaminidase Aminosugars metabolism EC:3.2.1.52, encoded by HEXB and OGA and HEXA.
- H+ + UDP-D-glucuronate -> CO2 + UDP-D-xylose in the endoplasmic reticulum. UDP-D-Glucuronate Carboxy-Lyase (UDP-D-Xylose-Forming), encoded by UXS1.
- N-Acetyl-D-galactosamine + ATP -> N-Acetyl-D-galactosamine 1-phosphate + ADP + H+ in the cytosol. N-acetylgalactosamine kinase (EC 2.7.1.162, 2.7.1.157), no gene assigned.
- N-Acetyl-D-galactosamine 1-phosphate + H+ + UTP -> Diphosphate + UDP-N-acetyl-D-galactosamine in the cytosol. UDP-N-acetylgalactosamine diphosphorylase (EC 2.7.7.83), no gene assigned.
- UDP-N-acetyl-D-glucosamine <-> UDP-N-acetyl-D-galactosamine in the cytosol. UDP-N-acetylglucosamine 4-epimerase (EC 5.1.3.7, 5.1.3.2), encoded by GALE or GALE.
- N-Acetyl-D-galactosamine + ITP -> N-Acetyl-D-galactosamine 1-phosphate + H+ + IDP in the cytosol. N-acetylgalactosamine kinase (ITP), no gene assigned.
- H2O + D-Mannose 6-phosphate + Phosphoenolpyruvate -> 2-keto-3-deoxy-D-glycero-D-galactononic acid 9-phosphate + Phosphate in the cytosol. N-Acetylneuraminate 9-phosphate pyruvate-lyase (pyruvate-phosphorylating), encoded by NANS.
- H2O + 2-keto-3-deoxy-D-glycero-D-galactononic acid 9-phosphate -> 2-keto-3-deoxy-D-glycero-D-galactononic acid + Phosphate in the cytosol. 2-keto-3deoxy-D-glycero-D-galactononic acid phosphohydrolase, no gene assigned.
- Chtn c + 2 H2O -> 3 N-Acetyl-D-glucosamine in the cytosol. CHTNASE, encoded by CHIA or MANSC1 or CHIT1.
- N-Acetyl-D-glucosamine + ATP -> N-Acetyl-D-glucosamine 6-phosphate + ADP + H+ in the cytosol. N-acetylglucosamine kinase (EC 2.7.1.59), encoded by NAGK.
- N-Acetyl-D-glucosamine 6-phosphate <-> N-Acetyl-D-glucosamine 1-phosphate in the cytosol. Phosphoacetylglucosamine mutase (EC 5.4.2.3), encoded by PGM3.
- N-Acetyl-D-glucosamine 1-phosphate + H+ + UTP -> Diphosphate + UDP-N-acetyl-D-glucosamine in the cytosol. UDP-N-acetylglucosamine diphosphorylase (EC 2.7.7.23), encoded by UAP1 or UAP1L1.
- H2O + UDP-N-acetyl-D-glucosamine -> N-Acetyl-D-mannosamine + H+ + UDP in the cytosol. UDP-N-acetyl-D-glucosamine 2-epimerase (Hydrolysis) (EC 5.1.3.7, 5.1.3.14, 3.2.1.183), encoded by GNE.
- N-Acetylneuraminate <-> N-Acetyl-D-mannosamine + Pyruvate in the cytosol. N-Acetylneuraminate lyase (EC 4.1.3.3), no gene assigned.
- N-Acetyl-D-mannosamine + ATP -> N-Acetyl-D-mannosamine 6-phosphate + ADP + H+ in the cytosol. N-acetyl-D-mannosamine kinase (EC 2.7.1.60), encoded by GNE or NAGK.
- N-Acetyl-D-mannosamine 6-phosphate + H2O + Phosphoenolpyruvate -> N-Acetylneuraminate 9-phosphate + Phosphate in the cytosol. N-Acetylneuraminate 9-phosphate pyruvate-lyase (pyruvate-phosphorylating) (EC 2.5.1.57), encoded by NANS.
- N-Acetylneuraminate 9-phosphate + H2O -> N-Acetylneuraminate + Phosphate in the cytosol. N-Acetylneuraminate 9-phosphate phosphohydrolase (EC 3.1.3.29), encoded by NANP or ACP5 or ACP6.
- N-Acetylneuraminate + CTP -> CMP-N-acetylneuraminate + Diphosphate in the cytosol. CTP:N-acylneuraminate cytidylyltransferase (EC 2.7.7.43), encoded by CMAS.
- N-Acetyl-D-glucosamine <-> N-Acetyl-D-mannosamine in the cytosol. N-acetylglucosamine 2-epimerase (EC 5.1.3.8), encoded by RENBP.
- N-Acetyl-D-glucosamine 6-phosphate + H2O -> Acetate + D-Glucosamine 6-phosphate in the cytosol. N-acetylglucosamine-6-phosphate deacetylase (EC 3.5.1.25), encoded by AMDHD2.
- Acetyl-CoA + D-Glucosamine 6-phosphate -> N-Acetyl-D-glucosamine 6-phosphate + CoA + H+ in the cytosol. N acetylglucosamine 6 phosphate synthase (EC 2.3.1.4), encoded by GNPNAT1.
- D-Glucosamine 6-phosphate + H2O -> D-Fructose 6-phosphate + Ammonium in the cytosol. Glucosamine-6-phosphate deaminase (EC 3.5.99.6), encoded by GNPDA2 or GNPDA1.
- D-Fructose 6-phosphate + L-Glutamine -> D-Glucosamine 6-phosphate + L-Glutamate in the cytosol. Glutamine-fructose-6-phosphate transaminase (EC 2.6.1.16), encoded by GFPT1 or GFPT2.
- Chtn c + 2 H2O -> 3 N-Acetyl-D-glucosamine in the extracellular space. Chitinase, extracellular, encoded by CHIA.
- N-Acetylneuraminate + CTP -> CMP-N-acetylneuraminate + Diphosphate in the nucleus. CMP sialic acid synthase, nuclear (EC 2.7.7.43), encoded by CMAS.
- ATP + D-Glucosamine -> ADP + D-Glucosamine 6-phosphate + H+ in the cytosol. Hexokinase (D-glucosamine:ATP) (EC 2.7.1.1, 2.7.1.8), encoded by GCK or HK2 or HK1 or GCK or HKDC1 or HK1 or GCK or HK1 or HK1 or HK3 or HK1.
- D-Glucosamine + ITP -> D-Glucosamine 6-phosphate + H+ + IDP in the cytosol. Glycolysis / Glyconeogenesis EC:2.7.1.1, encoded by HK1 or HK2 or HK3.
- DATP + D-Glucosamine -> DADP + D-Glucosamine 6-phosphate + H+ in the cytosol. Glycolysis / Glyconeogenesis EC:2.7.1.1, encoded by HK1 or HK2 or HK3.

Genes: NAGK, PGM3, CMAS, GNE, HEXB, OGA, HEXA, GFUS, CHIT1, CHIA, GALE, UAP1, UAP1L1, RENBP, UXS1, GNPNAT1, NANS, NANP, ACP5, ACP6, MANSC1, GFPT1, GFPT2, AMDHD2, GNPDA2, GNPDA1, GCK, HK2, HK1, HKDC1, HK3

Subsystem: Aminosugar metabolism